N-((2-(hydroxyaminocarbonyl)methyl)-4-methylpentanoyl)-3-(2'-naphthyl)alanylalanine, 2-aminoethylamide
Mus musculus, Comparative Toxicogenomics Database, MeSH C092152

Interactions in context:
- N-((2-(hydroxyaminocarbonyl)methyl)-4-methylpentanoyl)-3-(2'-naphthyl)alanylalanine, 2-aminoethylamide inhibits the reaction [TNF protein results in increased phosphorylation of MAPK1 protein] (PMID 15841081)
- N-((2-(hydroxyaminocarbonyl)methyl)-4-methylpentanoyl)-3-(2'-naphthyl)alanylalanine, 2-aminoethylamide inhibits the reaction [TNF protein results in increased phosphorylation of MAPK3 protein] (PMID 15841081)
- N-((2-(hydroxyaminocarbonyl)methyl)-4-methylpentanoyl)-3-(2'-naphthyl)alanylalanine, 2-aminoethylamide inhibits the reaction [3'-O-(4-benzoyl)benzoyladenosine 5'-triphosphate results in increased secretion of TNF protein] (PMID 26522449)
